Pathway figure: Impact of Drp1-Mediated Mitochondrial Dynamics on T Cell Immune Modulation
Paper: Impact of Drp1-Mediated Mitochondrial Dynamics on T Cell Immune Modulation. Jun Song, et al. Front Immunol. 2022;13:873834. PMC9008543, F1

Caption: A schematic diagram of the function of T cells regulated by Drp1-mediated mitochondrial fission. Under the action of the ERK pathway, the phosphorylation of Ser616 activates Drp1, and the activated Drp1 mediates mitochondrial fission. After fragmentation, the mitochondria migrate along the microtubule to the uropod, where they provide ATP for T cell movement. The initiation of mitochondrial fission begins with contact between the endoplasmic reticulum (ER) and mitochondria, then resting T cells transition to migrating T cells. Part of the fragmented mitochondria migrates to the immune synapse, where calcium ions are absorbed to regulate calcium currents. Under a suitable calcium current, mTOR and cMyc are further activated to enhance the transcription of activation-related genes. The main metabolic pathway of these T cells is glycolysis, and the T cells differentiate into effector T cells (TE). Fragmented mitochondria also produce ROS, activate CD95L transcription, further activate CD95 and mediate T cell apoptosis. T cells are converted to a memory-like phenotype (TM) when knockdown of Drp1 inhibits mitochondrial fission and distributes fused mitochondria within T cells.
